MNXR131163: 4-hydroxyacetophenone monooxygenase

Reaction: 1H-pyrrol-2-yl acetate + NADP(+) + H2O = H(+) + 2-acetylpyrrole + O2 + NADPH
Mass and charge balanced.
Compounds:
- 1H-pyrrol-2-yl acetate (MNXM165559; sabiorkM:27487), C6H7NO2, charge 0, SMILES CC(=O)OC1=CC=CN1
- NADP(+) (MNXM5; chebi:58349), C21H25N7O17P3, charge -3, SMILES NC(=O)C1=CC=C[N+]([C@@H]2O[C@H](COP(=O)([O-])OP(=O)([O-])OC[C@H]3O[C@@H](N4C=NC5=C4N=CN=C5N)[C@H](OP(=O)([O-])[O-])[C@@H]3O)[C@@H](O)[C@H]2O)=C1
- H2O (WATER; mnx:WATER), H2O, charge 0, SMILES [H]O[H]
- H(+) (MNXM1; mnx:PROTON), H, charge 1, SMILES [H+]
- 2-acetylpyrrole (MNXM34802; chebi:59981), C6H7NO, charge 0, SMILES CC(=O)C1=CC=CN1
- O2 (MNXM735438; chebi:15379), O2, charge 0, SMILES O=O
- NADPH (MNXM738702; chebi:57783), C21H26N7O17P3, charge -4, SMILES NC(=O)C1=CN([C@@H]2O[C@H](COP(=O)([O-])OP(=O)([O-])OC[C@H]3O[C@@H](N4C=NC5=C4N=CN=C5N)[C@H](OP(=O)([O-])[O-])[C@@H]3O)[C@@H](O)[C@H]2O)C=CC1
EC numbers: 1.14.13.84 (4-hydroxyacetophenone monooxygenase)

The same reaction in each source database:
- SABIO-RK 12214: H+ + NADPH + O2 + 2-Acetylpyrrole = H2O + NADP+ + 1H-pyrrol-2-yl acetate
